Hayer2005_AMPAR_traff_model0 (BioModels MODEL9086207764) (part 5 of 7)

Publication: PMID 16110334

190. PP2B_slash_CaM_Ca_n_minus_CaNAB_slash_PP2B_sbo_12_sbc__2: PP2B_slash_CaM_Ca_n_minus_CaNAB_slash_PP2B_sbo_12_sbc__slash_PP2B_sbo_12_sbc__cplx [geometry] => AMPAR_memb_slash_A831_star__B831_star_845_star_ [geometry_sbo_1_sbc_] + PP2B_slash_CaM_Ca_n_minus_CaNAB [geometry]
   rate = k3 * PP2B_slash_CaM_Ca_n_minus_CaNAB_slash_PP2B_sbo_12_sbc__slash_PP2B_sbo_12_sbc__cplx
   with k3 = 1.8e-16 litre second^-1
191. PP2B_slash_CaM_Ca_n_minus_CaNAB_slash_PP2B_sbo_13_sbc__1: AMPAR_memb_slash_A835_star_845_star__B835_star_845_star_ [geometry_sbo_1_sbc_] + PP2B_slash_CaM_Ca_n_minus_CaNAB [geometry] <=> PP2B_slash_CaM_Ca_n_minus_CaNAB_slash_PP2B_sbo_13_sbc__slash_PP2B_sbo_13_sbc__cplx [geometry]
   rate = k1 * AMPAR_memb_slash_A835_star_845_star__B835_star_845_star_ * PP2B_slash_CaM_Ca_n_minus_CaNAB - k2 * PP2B_slash_CaM_Ca_n_minus_CaNAB_slash_PP2B_sbo_13_sbc__slash_PP2B_sbo_13_sbc__cplx
   with k1 = 2.01182e-17 litre^2 10^-6 mole^-1 second^-1, k2 = 7.2e-16 litre second^-1
192. PP2B_slash_CaM_Ca_n_minus_CaNAB_slash_PP2B_sbo_13_sbc__2: PP2B_slash_CaM_Ca_n_minus_CaNAB_slash_PP2B_sbo_13_sbc__slash_PP2B_sbo_13_sbc__cplx [geometry] => AMPAR_memb_slash_A831_star_845_star__B831_star_ [geometry_sbo_1_sbc_] + PP2B_slash_CaM_Ca_n_minus_CaNAB [geometry]
   rate = k3 * PP2B_slash_CaM_Ca_n_minus_CaNAB_slash_PP2B_sbo_13_sbc__slash_PP2B_sbo_13_sbc__cplx
   with k3 = 1.8e-16 litre second^-1
193. PP2B_slash_CaM_Ca_n_minus_CaNAB_slash_PP2B_sbo_14_sbc__1: AMPAR_memb_slash_A831_star_845_star__B831_star_ [geometry_sbo_1_sbc_] + PP2B_slash_CaM_Ca_n_minus_CaNAB [geometry] <=> PP2B_slash_CaM_Ca_n_minus_CaNAB_slash_PP2B_sbo_14_sbc__slash_PP2B_sbo_14_sbc__cplx [geometry]
   rate = k1 * AMPAR_memb_slash_A831_star_845_star__B831_star_ * PP2B_slash_CaM_Ca_n_minus_CaNAB - k2 * PP2B_slash_CaM_Ca_n_minus_CaNAB_slash_PP2B_sbo_14_sbc__slash_PP2B_sbo_14_sbc__cplx
   with k1 = 2.01182e-17 litre^2 10^-6 mole^-1 second^-1, k2 = 7.2e-16 litre second^-1
194. PP2B_slash_CaM_Ca_n_minus_CaNAB_slash_PP2B_sbo_14_sbc__2: PP2B_slash_CaM_Ca_n_minus_CaNAB_slash_PP2B_sbo_14_sbc__slash_PP2B_sbo_14_sbc__cplx [geometry] => AMPAR_memb_slash_A831_star__B831_star_ [geometry_sbo_1_sbc_] + PP2B_slash_CaM_Ca_n_minus_CaNAB [geometry]
   rate = k3 * PP2B_slash_CaM_Ca_n_minus_CaNAB_slash_PP2B_sbo_14_sbc__slash_PP2B_sbo_14_sbc__cplx
   with k3 = 1.8e-16 litre second^-1
195. PP2B_slash_CaM_Ca_n_minus_CaNAB_slash_PP2B_sbo_15_sbc__1: AMPAR_memb_slash_A831_star__B831_star_845_star_ [geometry_sbo_1_sbc_] + PP2B_slash_CaM_Ca_n_minus_CaNAB [geometry] <=> PP2B_slash_CaM_Ca_n_minus_CaNAB_slash_PP2B_sbo_15_sbc__slash_PP2B_sbo_15_sbc__cplx [geometry]
   rate = k1 * AMPAR_memb_slash_A831_star__B831_star_845_star_ * PP2B_slash_CaM_Ca_n_minus_CaNAB - k2 * PP2B_slash_CaM_Ca_n_minus_CaNAB_slash_PP2B_sbo_15_sbc__slash_PP2B_sbo_15_sbc__cplx
   with k1 = 2.01182e-17 litre^2 10^-6 mole^-1 second^-1, k2 = 7.2e-16 litre second^-1
196. PP2B_slash_CaM_Ca_n_minus_CaNAB_slash_PP2B_sbo_15_sbc__2: PP2B_slash_CaM_Ca_n_minus_CaNAB_slash_PP2B_sbo_15_sbc__slash_PP2B_sbo_15_sbc__cplx [geometry] => AMPAR_memb_slash_A831_star__B831_star_ [geometry_sbo_1_sbc_] + PP2B_slash_CaM_Ca_n_minus_CaNAB [geometry]
   rate = k3 * PP2B_slash_CaM_Ca_n_minus_CaNAB_slash_PP2B_sbo_15_sbc__slash_PP2B_sbo_15_sbc__cplx
   with k3 = 1.8e-16 litre second^-1
197. PP2B_slash_CaM_Ca_n_minus_CaNAB_slash_dephosph_neurogranin_PSD_1: CaM_slash_neurogranin_star__PSD [geometry_sbo_1_sbc_] + PP2B_slash_CaM_Ca_n_minus_CaNAB [geometry] <=> PP2B_slash_CaM_Ca_n_minus_CaNAB_slash_dephosph_neurogranin_PSD_slash_dephosph_neurogranin_PSD_cplx [geometry]
   rate = k1 * CaM_slash_neurogranin_star__PSD * PP2B_slash_CaM_Ca_n_minus_CaNAB - k2 * PP2B_slash_CaM_Ca_n_minus_CaNAB_slash_dephosph_neurogranin_PSD_slash_dephosph_neurogranin_PSD_cplx
   with k1 = 3.33601e-18 litre^2 10^-6 mole^-1 second^-1, k2 = 2.403e-16 litre second^-1
   From Seki et al ABB 316(2):673-679
198. PP2B_slash_CaM_Ca_n_minus_CaNAB_slash_dephosph_neurogranin_PSD_2: PP2B_slash_CaM_Ca_n_minus_CaNAB_slash_dephosph_neurogranin_PSD_slash_dephosph_neurogranin_PSD_cplx [geometry] => CaM_slash_neurogranin_PSD [geometry_sbo_1_sbc_] + PP2B_slash_CaM_Ca_n_minus_CaNAB [geometry]
   rate = k3 * PP2B_slash_CaM_Ca_n_minus_CaNAB_slash_dephosph_neurogranin_PSD_slash_dephosph_neurogranin_PSD_cplx
   with k3 = 6.03e-17 litre second^-1
199. PKA_slash_PKA_minus_active_slash_phosph_minus_PDE_1: AC_slash_cAMP_minus_PDE [geometry] + PKA_slash_PKA_minus_active [geometry] <=> PKA_slash_PKA_minus_active_slash_phosph_minus_PDE_slash_phosph_minus_PDE_cplx [geometry]
   rate = k1 * AC_slash_cAMP_minus_PDE * PKA_slash_PKA_minus_active - k2 * PKA_slash_PKA_minus_active_slash_phosph_minus_PDE_slash_phosph_minus_PDE_cplx
   with k1 = 5.39995e-16 litre^2 10^-6 mole^-1 second^-1, k2 = 3.24e-15 litre second^-1
   Same rates as PKA-phosph-I1
200. PKA_slash_PKA_minus_active_slash_phosph_minus_PDE_2: PKA_slash_PKA_minus_active_slash_phosph_minus_PDE_slash_phosph_minus_PDE_cplx [geometry] => AC_slash_cAMP_minus_PDE_star_ [geometry] + PKA_slash_PKA_minus_active [geometry]
   rate = k3 * PKA_slash_PKA_minus_active_slash_phosph_minus_PDE_slash_phosph_minus_PDE_cplx
   with k3 = 8.1e-16 litre second^-1
201. PKA_slash_PKA_minus_active_slash_PKA_minus_phosph_minus_I1_1: PP1_slash_I1 [geometry] + PKA_slash_PKA_minus_active [geometry] <=> PKA_slash_PKA_minus_active_slash_PKA_minus_phosph_minus_I1_slash_PKA_minus_phosph_minus_I1_cplx [geometry]
   rate = k1 * PP1_slash_I1 * PKA_slash_PKA_minus_active - k2 * PKA_slash_PKA_minus_active_slash_PKA_minus_phosph_minus_I1_slash_PKA_minus_phosph_minus_I1_cplx
   with k1 = 5.39995e-16 litre^2 10^-6 mole^-1 second^-1, k2 = 3.24e-15 litre second^-1
   #s from Bramson et al CRC crit rev Biochem 15:2 93-124. They have a huge list of peptide substrates and I have chosen high-ish rates. These consts give too much PKA activity, so lower Vmax 1/3. Now, k1 = 3e-5, k2 = 36, k3 = 9 (still pretty fast). Also lower Km 1/3 so k1 = 1e-5 Cohen et al FEBS Lett 76:182-86 1977 say rate =30% PKA act on phosphokinase beta.
202. PKA_slash_PKA_minus_active_slash_PKA_minus_phosph_minus_I1_2: PKA_slash_PKA_minus_active_slash_PKA_minus_phosph_minus_I1_slash_PKA_minus_phosph_minus_I1_cplx [geometry] => PP1_slash_I1_star_ [geometry] + PKA_slash_PKA_minus_active [geometry]
   rate = k3 * PKA_slash_PKA_minus_active_slash_PKA_minus_phosph_minus_I1_slash_PKA_minus_phosph_minus_I1_cplx
   with k3 = 8.1e-16 litre second^-1
203. PKA_slash_PKA_minus_active_slash_PKA_minus_phosph_minus_I1_PSD_1: PP1_PSD_slash_I1 [geometry_sbo_1_sbc_] + PKA_slash_PKA_minus_active [geometry] <=> PKA_slash_PKA_minus_active_slash_PKA_minus_phosph_minus_I1_PSD_slash_PKA_minus_phosph_minus_I1_PSD_cplx [geometry]
   rate = k1 * PP1_PSD_slash_I1 * PKA_slash_PKA_minus_active - k2 * PKA_slash_PKA_minus_active_slash_PKA_minus_phosph_minus_I1_PSD_slash_PKA_minus_phosph_minus_I1_PSD_cplx
   with k1 = 5.99994e-17 litre^2 10^-6 mole^-1 second^-1, k2 = 3.24e-15 litre second^-1
204. PKA_slash_PKA_minus_active_slash_PKA_minus_phosph_minus_I1_PSD_2: PKA_slash_PKA_minus_active_slash_PKA_minus_phosph_minus_I1_PSD_slash_PKA_minus_phosph_minus_I1_PSD_cplx [geometry] => PP1_PSD_slash_I1_star_ [geometry_sbo_1_sbc_] + PKA_slash_PKA_minus_active [geometry]
   rate = k3 * PKA_slash_PKA_minus_active_slash_PKA_minus_phosph_minus_I1_PSD_slash_PKA_minus_phosph_minus_I1_PSD_cplx
   with k3 = 8.1e-16 litre second^-1
205. PKA_slash_PKA_minus_active_slash_PKA_sbo_17_sbc__1: AMPAR_slash_A_B [geometry] + PKA_slash_PKA_minus_active [geometry] <=> PKA_slash_PKA_minus_active_slash_PKA_sbo_17_sbc__slash_PKA_sbo_17_sbc__cplx [geometry]
   rate = k1 * AMPAR_slash_A_B * PKA_slash_PKA_minus_active - k2 * PKA_slash_PKA_minus_active_slash_PKA_sbo_17_sbc__slash_PKA_sbo_17_sbc__cplx
   with k1 = 3.5999e-16 litre^2 10^-6 mole^-1 second^-1, k2 = 2.16e-15 litre second^-1
206. PKA_slash_PKA_minus_active_slash_PKA_sbo_17_sbc__2: PKA_slash_PKA_minus_active_slash_PKA_sbo_17_sbc__slash_PKA_sbo_17_sbc__cplx [geometry] => AMPAR_slash_A845_star__B [geometry] + PKA_slash_PKA_minus_active [geometry]
   rate = k3 * PKA_slash_PKA_minus_active_slash_PKA_sbo_17_sbc__slash_PKA_sbo_17_sbc__cplx
   with k3 = 5.4e-16 litre second^-1
207. PKA_slash_PKA_minus_active_slash_PKA_sbo_16_sbc__1: AMPAR_slash_A831_star__B [geometry] + PKA_slash_PKA_minus_active [geometry] <=> PKA_slash_PKA_minus_active_slash_PKA_sbo_16_sbc__slash_PKA_sbo_16_sbc__cplx [geometry]
   rate = k1 * AMPAR_slash_A831_star__B * PKA_slash_PKA_minus_active - k2 * PKA_slash_PKA_minus_active_slash_PKA_sbo_16_sbc__slash_PKA_sbo_16_sbc__cplx
   with k1 = 3.5999e-16 litre^2 10^-6 mole^-1 second^-1, k2 = 2.16e-15 litre second^-1
208. PKA_slash_PKA_minus_active_slash_PKA_sbo_16_sbc__2: PKA_slash_PKA_minus_active_slash_PKA_sbo_16_sbc__slash_PKA_sbo_16_sbc__cplx [geometry] => AMPAR_slash_A831_star_845_star__B [geometry] + PKA_slash_PKA_minus_active [geometry]
   rate = k3 * PKA_slash_PKA_minus_active_slash_PKA_sbo_16_sbc__slash_PKA_sbo_16_sbc__cplx
   with k3 = 5.4e-16 litre second^-1
209. PKA_slash_PKA_minus_active_slash_PKA_sbo_18_sbc__1: AMPAR_slash_A_B831_star_ [geometry] + PKA_slash_PKA_minus_active [geometry] <=> PKA_slash_PKA_minus_active_slash_PKA_sbo_18_sbc__slash_PKA_sbo_18_sbc__cplx [geometry]
   rate = k1 * AMPAR_slash_A_B831_star_ * PKA_slash_PKA_minus_active - k2 * PKA_slash_PKA_minus_active_slash_PKA_sbo_18_sbc__slash_PKA_sbo_18_sbc__cplx
   with k1 = 3.5999e-16 litre^2 10^-6 mole^-1 second^-1, k2 = 2.16e-15 litre second^-1
210. PKA_slash_PKA_minus_active_slash_PKA_sbo_18_sbc__2: PKA_slash_PKA_minus_active_slash_PKA_sbo_18_sbc__slash_PKA_sbo_18_sbc__cplx [geometry] => AMPAR_slash_A845_star__B831_star_ [geometry] + PKA_slash_PKA_minus_active [geometry]
   rate = k3 * PKA_slash_PKA_minus_active_slash_PKA_sbo_18_sbc__slash_PKA_sbo_18_sbc__cplx
   with k3 = 5.4e-16 litre second^-1
211. PKA_slash_PKA_minus_active_slash_PKA_sbo_19_sbc__1: AMPAR_slash_A831_star__B831_star_ [geometry] + PKA_slash_PKA_minus_active [geometry] <=> PKA_slash_PKA_minus_active_slash_PKA_sbo_19_sbc__slash_PKA_sbo_19_sbc__cplx [geometry]
   rate = k1 * AMPAR_slash_A831_star__B831_star_ * PKA_slash_PKA_minus_active - k2 * PKA_slash_PKA_minus_active_slash_PKA_sbo_19_sbc__slash_PKA_sbo_19_sbc__cplx
   with k1 = 3.5999e-16 litre^2 10^-6 mole^-1 second^-1, k2 = 2.16e-15 litre second^-1
212. PKA_slash_PKA_minus_active_slash_PKA_sbo_19_sbc__2: PKA_slash_PKA_minus_active_slash_PKA_sbo_19_sbc__slash_PKA_sbo_19_sbc__cplx [geometry] => AMPAR_slash_A831_star_845_star__B831_star_ [geometry] + PKA_slash_PKA_minus_active [geometry]
   rate = k3 * PKA_slash_PKA_minus_active_slash_PKA_sbo_19_sbc__slash_PKA_sbo_19_sbc__cplx
   with k3 = 5.4e-16 litre second^-1
213. PKA_slash_PKA_minus_active_slash_PKA_sbo_20_sbc__1: AMPAR_slash_A_B [geometry] + PKA_slash_PKA_minus_active [geometry] <=> PKA_slash_PKA_minus_active_slash_PKA_sbo_20_sbc__slash_PKA_sbo_20_sbc__cplx [geometry]
   rate = k1 * AMPAR_slash_A_B * PKA_slash_PKA_minus_active - k2 * PKA_slash_PKA_minus_active_slash_PKA_sbo_20_sbc__slash_PKA_sbo_20_sbc__cplx
   with k1 = 3.5999e-16 litre^2 10^-6 mole^-1 second^-1, k2 = 2.16e-15 litre second^-1
214. PKA_slash_PKA_minus_active_slash_PKA_sbo_20_sbc__2: PKA_slash_PKA_minus_active_slash_PKA_sbo_20_sbc__slash_PKA_sbo_20_sbc__cplx [geometry] => AMPAR_slash_A_B845_star_ [geometry] + PKA_slash_PKA_minus_active [geometry]
   rate = k3 * PKA_slash_PKA_minus_active_slash_PKA_sbo_20_sbc__slash_PKA_sbo_20_sbc__cplx
   with k3 = 5.4e-16 litre second^-1
215. PKA_slash_PKA_minus_active_slash_PKA_sbo_21_sbc__1: AMPAR_slash_A831_star__B [geometry] + PKA_slash_PKA_minus_active [geometry] <=> PKA_slash_PKA_minus_active_slash_PKA_sbo_21_sbc__slash_PKA_sbo_21_sbc__cplx [geometry]
   rate = k1 * AMPAR_slash_A831_star__B * PKA_slash_PKA_minus_active - k2 * PKA_slash_PKA_minus_active_slash_PKA_sbo_21_sbc__slash_PKA_sbo_21_sbc__cplx
   with k1 = 3.5999e-16 litre^2 10^-6 mole^-1 second^-1, k2 = 2.16e-15 litre second^-1
216. PKA_slash_PKA_minus_active_slash_PKA_sbo_21_sbc__2: PKA_slash_PKA_minus_active_slash_PKA_sbo_21_sbc__slash_PKA_sbo_21_sbc__cplx [geometry] => AMPAR_slash_A831_star__B845_star_ [geometry] + PKA_slash_PKA_minus_active [geometry]
   rate = k3 * PKA_slash_PKA_minus_active_slash_PKA_sbo_21_sbc__slash_PKA_sbo_21_sbc__cplx
   with k3 = 5.4e-16 litre second^-1
217. PKA_slash_PKA_minus_active_slash_PKA_sbo_22_sbc__1: AMPAR_slash_A_B831_star_ [geometry] + PKA_slash_PKA_minus_active [geometry] <=> PKA_slash_PKA_minus_active_slash_PKA_sbo_22_sbc__slash_PKA_sbo_22_sbc__cplx [geometry]
   rate = k1 * AMPAR_slash_A_B831_star_ * PKA_slash_PKA_minus_active - k2 * PKA_slash_PKA_minus_active_slash_PKA_sbo_22_sbc__slash_PKA_sbo_22_sbc__cplx
   with k1 = 3.5999e-16 litre^2 10^-6 mole^-1 second^-1, k2 = 2.16e-15 litre second^-1
218. PKA_slash_PKA_minus_active_slash_PKA_sbo_22_sbc__2: PKA_slash_PKA_minus_active_slash_PKA_sbo_22_sbc__slash_PKA_sbo_22_sbc__cplx [geometry] => AMPAR_slash_A_B831_star_845_star_ [geometry] + PKA_slash_PKA_minus_active [geometry]
   rate = k3 * PKA_slash_PKA_minus_active_slash_PKA_sbo_22_sbc__slash_PKA_sbo_22_sbc__cplx
   with k3 = 5.4e-16 litre second^-1
219. PKA_slash_PKA_minus_active_slash_PKA_sbo_23_sbc__1: AMPAR_slash_A831_star__B831_star_ [geometry] + PKA_slash_PKA_minus_active [geometry] <=> PKA_slash_PKA_minus_active_slash_PKA_sbo_23_sbc__slash_PKA_sbo_23_sbc__cplx [geometry]
   rate = k1 * AMPAR_slash_A831_star__B831_star_ * PKA_slash_PKA_minus_active - k2 * PKA_slash_PKA_minus_active_slash_PKA_sbo_23_sbc__slash_PKA_sbo_23_sbc__cplx
   with k1 = 3.5999e-16 litre^2 10^-6 mole^-1 second^-1, k2 = 2.16e-15 litre second^-1
220. PKA_slash_PKA_minus_active_slash_PKA_sbo_23_sbc__2: PKA_slash_PKA_minus_active_slash_PKA_sbo_23_sbc__slash_PKA_sbo_23_sbc__cplx [geometry] => AMPAR_slash_A831_star__B831_star_845_star_ [geometry] + PKA_slash_PKA_minus_active [geometry]
   rate = k3 * PKA_slash_PKA_minus_active_slash_PKA_sbo_23_sbc__slash_PKA_sbo_23_sbc__cplx
   with k3 = 5.4e-16 litre second^-1
221. PKA_slash_PKA_minus_active_slash_PKA_sbo_24_sbc__1: AMPAR_slash_A_B845_star_ [geometry] + PKA_slash_PKA_minus_active [geometry] <=> PKA_slash_PKA_minus_active_slash_PKA_sbo_24_sbc__slash_PKA_sbo_24_sbc__cplx [geometry]
   rate = k1 * AMPAR_slash_A_B845_star_ * PKA_slash_PKA_minus_active - k2 * PKA_slash_PKA_minus_active_slash_PKA_sbo_24_sbc__slash_PKA_sbo_24_sbc__cplx
   with k1 = 3.5999e-16 litre^2 10^-6 mole^-1 second^-1, k2 = 2.16e-15 litre second^-1
222. PKA_slash_PKA_minus_active_slash_PKA_sbo_24_sbc__2: PKA_slash_PKA_minus_active_slash_PKA_sbo_24_sbc__slash_PKA_sbo_24_sbc__cplx [geometry] => AMPAR_slash_A845_star__B845_star_ [geometry] + PKA_slash_PKA_minus_active [geometry]
   rate = k3 * PKA_slash_PKA_minus_active_slash_PKA_sbo_24_sbc__slash_PKA_sbo_24_sbc__cplx
   with k3 = 5.4e-16 litre second^-1
223. PKA_slash_PKA_minus_active_slash_PKA_sbo_25_sbc__1: AMPAR_slash_A831_star__B845_star_ [geometry] + PKA_slash_PKA_minus_active [geometry] <=> PKA_slash_PKA_minus_active_slash_PKA_sbo_25_sbc__slash_PKA_sbo_25_sbc__cplx [geometry]
   rate = k1 * AMPAR_slash_A831_star__B845_star_ * PKA_slash_PKA_minus_active - k2 * PKA_slash_PKA_minus_active_slash_PKA_sbo_25_sbc__slash_PKA_sbo_25_sbc__cplx
   with k1 = 3.5999e-16 litre^2 10^-6 mole^-1 second^-1, k2 = 2.16e-15 litre second^-1
224. PKA_slash_PKA_minus_active_slash_PKA_sbo_25_sbc__2: PKA_slash_PKA_minus_active_slash_PKA_sbo_25_sbc__slash_PKA_sbo_25_sbc__cplx [geometry] => AMPAR_slash_A831_star_845_star__B845_star_ [geometry] + PKA_slash_PKA_minus_active [geometry]
   rate = k3 * PKA_slash_PKA_minus_active_slash_PKA_sbo_25_sbc__slash_PKA_sbo_25_sbc__cplx
   with k3 = 5.4e-16 litre second^-1
225. PKA_slash_PKA_minus_active_slash_PKA_sbo_26_sbc__1: AMPAR_slash_A_B831_star_845_star_ [geometry] + PKA_slash_PKA_minus_active [geometry] <=> PKA_slash_PKA_minus_active_slash_PKA_sbo_26_sbc__slash_PKA_sbo_26_sbc__cplx [geometry]
   rate = k1 * AMPAR_slash_A_B831_star_845_star_ * PKA_slash_PKA_minus_active - k2 * PKA_slash_PKA_minus_active_slash_PKA_sbo_26_sbc__slash_PKA_sbo_26_sbc__cplx
   with k1 = 3.5999e-16 litre^2 10^-6 mole^-1 second^-1, k2 = 2.16e-15 litre second^-1
226. PKA_slash_PKA_minus_active_slash_PKA_sbo_26_sbc__2: PKA_slash_PKA_minus_active_slash_PKA_sbo_26_sbc__slash_PKA_sbo_26_sbc__cplx [geometry] => AMPAR_slash_A845_star__B831_star_845_star_ [geometry] + PKA_slash_PKA_minus_active [geometry]
   rate = k3 * PKA_slash_PKA_minus_active_slash_PKA_sbo_26_sbc__slash_PKA_sbo_26_sbc__cplx
   with k3 = 5.4e-16 litre second^-1
227. PKA_slash_PKA_minus_active_slash_PKA_sbo_27_sbc__1: AMPAR_slash_A831_star__B831_star_845_star_ [geometry] + PKA_slash_PKA_minus_active [geometry] <=> PKA_slash_PKA_minus_active_slash_PKA_sbo_27_sbc__slash_PKA_sbo_27_sbc__cplx [geometry]
   rate = k1 * AMPAR_slash_A831_star__B831_star_845_star_ * PKA_slash_PKA_minus_active - k2 * PKA_slash_PKA_minus_active_slash_PKA_sbo_27_sbc__slash_PKA_sbo_27_sbc__cplx
   with k1 = 3.5999e-16 litre^2 10^-6 mole^-1 second^-1, k2 = 2.16e-15 litre second^-1
228. PKA_slash_PKA_minus_active_slash_PKA_sbo_27_sbc__2: PKA_slash_PKA_minus_active_slash_PKA_sbo_27_sbc__slash_PKA_sbo_27_sbc__cplx [geometry] => AMPAR_slash_A835_star_845_star__B835_star_845_star_ [geometry] + PKA_slash_PKA_minus_active [geometry]
   rate = k3 * PKA_slash_PKA_minus_active_slash_PKA_sbo_27_sbc__slash_PKA_sbo_27_sbc__cplx
   with k3 = 5.4e-16 litre second^-1
229. PKA_slash_PKA_minus_active_slash_PKA_sbo_28_sbc__1: AMPAR_slash_A845_star__B [geometry] + PKA_slash_PKA_minus_active [geometry] <=> PKA_slash_PKA_minus_active_slash_PKA_sbo_28_sbc__slash_PKA_sbo_28_sbc__cplx [geometry]
   rate = k1 * AMPAR_slash_A845_star__B * PKA_slash_PKA_minus_active - k2 * PKA_slash_PKA_minus_active_slash_PKA_sbo_28_sbc__slash_PKA_sbo_28_sbc__cplx
   with k1 = 3.5999e-16 litre^2 10^-6 mole^-1 second^-1, k2 = 2.16e-15 litre second^-1
230. PKA_slash_PKA_minus_active_slash_PKA_sbo_28_sbc__2: PKA_slash_PKA_minus_active_slash_PKA_sbo_28_sbc__slash_PKA_sbo_28_sbc__cplx [geometry] => AMPAR_slash_A845_star__B845_star_ [geometry] + PKA_slash_PKA_minus_active [geometry]
   rate = k3 * PKA_slash_PKA_minus_active_slash_PKA_sbo_28_sbc__slash_PKA_sbo_28_sbc__cplx
   with k3 = 5.4e-16 litre second^-1
231. PKA_slash_PKA_minus_active_slash_PKA_sbo_29_sbc__1: AMPAR_slash_A831_star_845_star__B [geometry] + PKA_slash_PKA_minus_active [geometry] <=> PKA_slash_PKA_minus_active_slash_PKA_sbo_29_sbc__slash_PKA_sbo_29_sbc__cplx [geometry]
   rate = k1 * AMPAR_slash_A831_star_845_star__B * PKA_slash_PKA_minus_active - k2 * PKA_slash_PKA_minus_active_slash_PKA_sbo_29_sbc__slash_PKA_sbo_29_sbc__cplx
   with k1 = 3.5999e-16 litre^2 10^-6 mole^-1 second^-1, k2 = 2.16e-15 litre second^-1
232. PKA_slash_PKA_minus_active_slash_PKA_sbo_29_sbc__2: PKA_slash_PKA_minus_active_slash_PKA_sbo_29_sbc__slash_PKA_sbo_29_sbc__cplx [geometry] => AMPAR_slash_A831_star_845_star__B845_star_ [geometry] + PKA_slash_PKA_minus_active [geometry]
   rate = k3 * PKA_slash_PKA_minus_active_slash_PKA_sbo_29_sbc__slash_PKA_sbo_29_sbc__cplx
   with k3 = 5.4e-16 litre second^-1
233. PKA_slash_PKA_minus_active_slash_PKA_sbo_30_sbc__1: AMPAR_slash_A845_star__B831_star_ [geometry] + PKA_slash_PKA_minus_active [geometry] <=> PKA_slash_PKA_minus_active_slash_PKA_sbo_30_sbc__slash_PKA_sbo_30_sbc__cplx [geometry]
   rate = k1 * AMPAR_slash_A845_star__B831_star_ * PKA_slash_PKA_minus_active - k2 * PKA_slash_PKA_minus_active_slash_PKA_sbo_30_sbc__slash_PKA_sbo_30_sbc__cplx
   with k1 = 3.5999e-16 litre^2 10^-6 mole^-1 second^-1, k2 = 2.16e-15 litre second^-1
234. PKA_slash_PKA_minus_active_slash_PKA_sbo_30_sbc__2: PKA_slash_PKA_minus_active_slash_PKA_sbo_30_sbc__slash_PKA_sbo_30_sbc__cplx [geometry] => AMPAR_slash_A845_star__B831_star_845_star_ [geometry] + PKA_slash_PKA_minus_active [geometry]
   rate = k3 * PKA_slash_PKA_minus_active_slash_PKA_sbo_30_sbc__slash_PKA_sbo_30_sbc__cplx
   with k3 = 5.4e-16 litre second^-1
235. PKA_slash_PKA_minus_active_slash_PKA_sbo_31_sbc__1: AMPAR_slash_A831_star_845_star__B831_star_ [geometry] + PKA_slash_PKA_minus_active [geometry] <=> PKA_slash_PKA_minus_active_slash_PKA_sbo_31_sbc__slash_PKA_sbo_31_sbc__cplx [geometry]
   rate = k1 * AMPAR_slash_A831_star_845_star__B831_star_ * PKA_slash_PKA_minus_active - k2 * PKA_slash_PKA_minus_active_slash_PKA_sbo_31_sbc__slash_PKA_sbo_31_sbc__cplx
   with k1 = 3.5999e-16 litre^2 10^-6 mole^-1 second^-1, k2 = 2.16e-15 litre second^-1
236. PKA_slash_PKA_minus_active_slash_PKA_sbo_31_sbc__2: PKA_slash_PKA_minus_active_slash_PKA_sbo_31_sbc__slash_PKA_sbo_31_sbc__cplx [geometry] => AMPAR_slash_A835_star_845_star__B835_star_845_star_ [geometry] + PKA_slash_PKA_minus_active [geometry]
   rate = k3 * PKA_slash_PKA_minus_active_slash_PKA_sbo_31_sbc__slash_PKA_sbo_31_sbc__cplx
   with k3 = 5.4e-16 litre second^-1
237. PKA_slash_PKA_minus_active_slash_PKA_1: AMPAR_memb_slash_A_B845_star_ [geometry_sbo_1_sbc_] + PKA_slash_PKA_minus_active [geometry] <=> PKA_slash_PKA_minus_active_slash_PKA_slash_PKA_cplx [geometry]
   rate = k1 * AMPAR_memb_slash_A_B845_star_ * PKA_slash_PKA_minus_active - k2 * PKA_slash_PKA_minus_active_slash_PKA_slash_PKA_cplx
   with k1 = 3.99989e-17 litre^2 10^-6 mole^-1 second^-1, k2 = 2.16e-15 litre second^-1
238. PKA_slash_PKA_minus_active_slash_PKA_2: PKA_slash_PKA_minus_active_slash_PKA_slash_PKA_cplx [geometry] => AMPAR_memb_slash_A845_star__B845_star_ [geometry_sbo_1_sbc_] + PKA_slash_PKA_minus_active [geometry]
   rate = k3 * PKA_slash_PKA_minus_active_slash_PKA_slash_PKA_cplx
   with k3 = 5.4e-16 litre second^-1
239. PKA_slash_PKA_minus_active_slash_PKA_sbo_1_sbc__1: AMPAR_memb_slash_A845_star__B [geometry_sbo_1_sbc_] + PKA_slash_PKA_minus_active [geometry] <=> PKA_slash_PKA_minus_active_slash_PKA_sbo_1_sbc__slash_PKA_sbo_1_sbc__cplx [geometry]
   rate = k1 * AMPAR_memb_slash_A845_star__B * PKA_slash_PKA_minus_active - k2 * PKA_slash_PKA_minus_active_slash_PKA_sbo_1_sbc__slash_PKA_sbo_1_sbc__cplx
   with k1 = 3.99989e-17 litre^2 10^-6 mole^-1 second^-1, k2 = 2.16e-15 litre second^-1
240. PKA_slash_PKA_minus_active_slash_PKA_sbo_1_sbc__2: PKA_slash_PKA_minus_active_slash_PKA_sbo_1_sbc__slash_PKA_sbo_1_sbc__cplx [geometry] => AMPAR_memb_slash_A845_star__B845_star_ [geometry_sbo_1_sbc_] + PKA_slash_PKA_minus_active [geometry]
   rate = k3 * PKA_slash_PKA_minus_active_slash_PKA_sbo_1_sbc__slash_PKA_sbo_1_sbc__cplx
   with k3 = 5.4e-16 litre second^-1
241. PKA_slash_PKA_minus_active_slash_PKA_sbo_2_sbc__1: AMPAR_memb_slash_A_B [geometry_sbo_1_sbc_] + PKA_slash_PKA_minus_active [geometry] <=> PKA_slash_PKA_minus_active_slash_PKA_sbo_2_sbc__slash_PKA_sbo_2_sbc__cplx [geometry]
   rate = k1 * AMPAR_memb_slash_A_B * PKA_slash_PKA_minus_active - k2 * PKA_slash_PKA_minus_active_slash_PKA_sbo_2_sbc__slash_PKA_sbo_2_sbc__cplx
   with k1 = 3.99989e-17 litre^2 10^-6 mole^-1 second^-1, k2 = 2.16e-15 litre second^-1
242. PKA_slash_PKA_minus_active_slash_PKA_sbo_2_sbc__2: PKA_slash_PKA_minus_active_slash_PKA_sbo_2_sbc__slash_PKA_sbo_2_sbc__cplx [geometry] => AMPAR_memb_slash_A845_star__B [geometry_sbo_1_sbc_] + PKA_slash_PKA_minus_active [geometry]
   rate = k3 * PKA_slash_PKA_minus_active_slash_PKA_sbo_2_sbc__slash_PKA_sbo_2_sbc__cplx
   with k3 = 5.4e-16 litre second^-1
243. PKA_slash_PKA_minus_active_slash_PKA_sbo_3_sbc__1: AMPAR_memb_slash_A_B [geometry_sbo_1_sbc_] + PKA_slash_PKA_minus_active [geometry] <=> PKA_slash_PKA_minus_active_slash_PKA_sbo_3_sbc__slash_PKA_sbo_3_sbc__cplx [geometry]
   rate = k1 * AMPAR_memb_slash_A_B * PKA_slash_PKA_minus_active - k2 * PKA_slash_PKA_minus_active_slash_PKA_sbo_3_sbc__slash_PKA_sbo_3_sbc__cplx
   with k1 = 3.99989e-17 litre^2 10^-6 mole^-1 second^-1, k2 = 2.16e-15 litre second^-1
244. PKA_slash_PKA_minus_active_slash_PKA_sbo_3_sbc__2: PKA_slash_PKA_minus_active_slash_PKA_sbo_3_sbc__slash_PKA_sbo_3_sbc__cplx [geometry] => AMPAR_memb_slash_A_B845_star_ [geometry_sbo_1_sbc_] + PKA_slash_PKA_minus_active [geometry]
   rate = k3 * PKA_slash_PKA_minus_active_slash_PKA_sbo_3_sbc__slash_PKA_sbo_3_sbc__cplx
   with k3 = 5.4e-16 litre second^-1
245. PKA_slash_PKA_minus_active_slash_PKA_sbo_4_sbc__1: AMPAR_memb_slash_A831_star__B845_star_ [geometry_sbo_1_sbc_] + PKA_slash_PKA_minus_active [geometry] <=> PKA_slash_PKA_minus_active_slash_PKA_sbo_4_sbc__slash_PKA_sbo_4_sbc__cplx [geometry]
   rate = k1 * AMPAR_memb_slash_A831_star__B845_star_ * PKA_slash_PKA_minus_active - k2 * PKA_slash_PKA_minus_active_slash_PKA_sbo_4_sbc__slash_PKA_sbo_4_sbc__cplx
   with k1 = 3.99989e-17 litre^2 10^-6 mole^-1 second^-1, k2 = 2.16e-15 litre second^-1
246. PKA_slash_PKA_minus_active_slash_PKA_sbo_4_sbc__2: PKA_slash_PKA_minus_active_slash_PKA_sbo_4_sbc__slash_PKA_sbo_4_sbc__cplx [geometry] => AMPAR_memb_slash_A831_star_845_star__B845_star_ [geometry_sbo_1_sbc_] + PKA_slash_PKA_minus_active [geometry]
   rate = k3 * PKA_slash_PKA_minus_active_slash_PKA_sbo_4_sbc__slash_PKA_sbo_4_sbc__cplx
   with k3 = 5.4e-16 litre second^-1
247. PKA_slash_PKA_minus_active_slash_PKA_sbo_5_sbc__1: AMPAR_memb_slash_A831_star_845_star__B [geometry_sbo_1_sbc_] + PKA_slash_PKA_minus_active [geometry] <=> PKA_slash_PKA_minus_active_slash_PKA_sbo_5_sbc__slash_PKA_sbo_5_sbc__cplx [geometry]
   rate = k1 * AMPAR_memb_slash_A831_star_845_star__B * PKA_slash_PKA_minus_active - k2 * PKA_slash_PKA_minus_active_slash_PKA_sbo_5_sbc__slash_PKA_sbo_5_sbc__cplx
   with k1 = 3.99989e-17 litre^2 10^-6 mole^-1 second^-1, k2 = 2.16e-15 litre second^-1
248. PKA_slash_PKA_minus_active_slash_PKA_sbo_5_sbc__2: PKA_slash_PKA_minus_active_slash_PKA_sbo_5_sbc__slash_PKA_sbo_5_sbc__cplx [geometry] => AMPAR_memb_slash_A831_star_845_star__B845_star_ [geometry_sbo_1_sbc_] + PKA_slash_PKA_minus_active [geometry]
   rate = k3 * PKA_slash_PKA_minus_active_slash_PKA_sbo_5_sbc__slash_PKA_sbo_5_sbc__cplx
   with k3 = 5.4e-16 litre second^-1
249. PKA_slash_PKA_minus_active_slash_PKA_sbo_6_sbc__1: AMPAR_memb_slash_A831_star__B [geometry_sbo_1_sbc_] + PKA_slash_PKA_minus_active [geometry] <=> PKA_slash_PKA_minus_active_slash_PKA_sbo_6_sbc__slash_PKA_sbo_6_sbc__cplx [geometry]
   rate = k1 * AMPAR_memb_slash_A831_star__B * PKA_slash_PKA_minus_active - k2 * PKA_slash_PKA_minus_active_slash_PKA_sbo_6_sbc__slash_PKA_sbo_6_sbc__cplx
   with k1 = 3.99989e-17 litre^2 10^-6 mole^-1 second^-1, k2 = 2.16e-15 litre second^-1
250. PKA_slash_PKA_minus_active_slash_PKA_sbo_6_sbc__2: PKA_slash_PKA_minus_active_slash_PKA_sbo_6_sbc__slash_PKA_sbo_6_sbc__cplx [geometry] => AMPAR_memb_slash_A831_star__B845_star_ [geometry_sbo_1_sbc_] + PKA_slash_PKA_minus_active [geometry]
   rate = k3 * PKA_slash_PKA_minus_active_slash_PKA_sbo_6_sbc__slash_PKA_sbo_6_sbc__cplx
   with k3 = 5.4e-16 litre second^-1
251. PKA_slash_PKA_minus_active_slash_PKA_sbo_7_sbc__1: AMPAR_memb_slash_A831_star__B [geometry_sbo_1_sbc_] + PKA_slash_PKA_minus_active [geometry] <=> PKA_slash_PKA_minus_active_slash_PKA_sbo_7_sbc__slash_PKA_sbo_7_sbc__cplx [geometry]
   rate = k1 * AMPAR_memb_slash_A831_star__B * PKA_slash_PKA_minus_active - k2 * PKA_slash_PKA_minus_active_slash_PKA_sbo_7_sbc__slash_PKA_sbo_7_sbc__cplx
   with k1 = 3.99989e-17 litre^2 10^-6 mole^-1 second^-1, k2 = 2.16e-15 litre second^-1
252. PKA_slash_PKA_minus_active_slash_PKA_sbo_7_sbc__2: PKA_slash_PKA_minus_active_slash_PKA_sbo_7_sbc__slash_PKA_sbo_7_sbc__cplx [geometry] => AMPAR_memb_slash_A831_star_845_star__B [geometry_sbo_1_sbc_] + PKA_slash_PKA_minus_active [geometry]
   rate = k3 * PKA_slash_PKA_minus_active_slash_PKA_sbo_7_sbc__slash_PKA_sbo_7_sbc__cplx
   with k3 = 5.4e-16 litre second^-1
253. PKA_slash_PKA_minus_active_slash_PKA_sbo_8_sbc__1: AMPAR_memb_slash_A_B831_star_845_star_ [geometry_sbo_1_sbc_] + PKA_slash_PKA_minus_active [geometry] <=> PKA_slash_PKA_minus_active_slash_PKA_sbo_8_sbc__slash_PKA_sbo_8_sbc__cplx [geometry]
   rate = k1 * AMPAR_memb_slash_A_B831_star_845_star_ * PKA_slash_PKA_minus_active - k2 * PKA_slash_PKA_minus_active_slash_PKA_sbo_8_sbc__slash_PKA_sbo_8_sbc__cplx
   with k1 = 3.99989e-17 litre^2 10^-6 mole^-1 second^-1, k2 = 2.16e-15 litre second^-1
254. PKA_slash_PKA_minus_active_slash_PKA_sbo_8_sbc__2: PKA_slash_PKA_minus_active_slash_PKA_sbo_8_sbc__slash_PKA_sbo_8_sbc__cplx [geometry] => AMPAR_memb_slash_A845_star__B831_star_845_star_ [geometry_sbo_1_sbc_] + PKA_slash_PKA_minus_active [geometry]
   rate = k3 * PKA_slash_PKA_minus_active_slash_PKA_sbo_8_sbc__slash_PKA_sbo_8_sbc__cplx
   with k3 = 5.4e-16 litre second^-1
255. PKA_slash_PKA_minus_active_slash_PKA_sbo_9_sbc__1: AMPAR_memb_slash_A845_star__B831_star_ [geometry_sbo_1_sbc_] + PKA_slash_PKA_minus_active [geometry] <=> PKA_slash_PKA_minus_active_slash_PKA_sbo_9_sbc__slash_PKA_sbo_9_sbc__cplx [geometry]
   rate = k1 * AMPAR_memb_slash_A845_star__B831_star_ * PKA_slash_PKA_minus_active - k2 * PKA_slash_PKA_minus_active_slash_PKA_sbo_9_sbc__slash_PKA_sbo_9_sbc__cplx
   with k1 = 3.99989e-17 litre^2 10^-6 mole^-1 second^-1, k2 = 2.16e-15 litre second^-1